Modelling the Interellations Between Calcium Oscillations and ER Membrane Potential Oscillations (CellML model, repository biosimulations/biosimulations-physiome)

Publication: PMID 12362939

This is the original unchecked version of the model imported from the previous CellML model repository, 24-Jan-2006.
Oscillations in the cytosolic calcium concentration ([Ca2+]i), in the form of repetitive spikes, may be stimulated by hormones or neurotransmitters in a variety of cell types, including hepatocytes, oocytes, cardiomyocytes and fibroblasts. It is generally accepted that the mechanism underlying these calcium oscillations is related to the calcium-induced calcium release (CICR) mechanism. Often, secondary messengers such as inositol 1,4,5-trisphosphate (IP3) are also involved. Calcium oscillations play a role in the regulation of cell excretion, muscle contraction, activation of mammalian oocytes, call signalling and other cellular activities.
Calcium oscillations and their underlying molecular mechanisms have been the subject of interest for several mathematical models, including:
Li and Rinzel, IP3-Mediated Ca2+ Oscillations - A Simplified Model, 1994;
D. Friel, [Ca2+]i Oscillations in in Sympathetic Neurons, 1995;
Chay et al., Intracellular Calcium Spikes in Non-Excitable Cells, 1995; and
Keizer and Levine, RyR Adaptation and Ca2+ Oscillations, 1996.
In the Marhl et al. 1997 publication described here, the authors present an electrochemical model which accounts for intracellular calcium oscillations and their interrelations with oscillations of the potential difference across the membrane of the endoplasmic reticulum (ER) or other inracellular calium stores (see below). The model shows tht when a calcium buffering system such as calmodulin is included, calcium oscillations can arise without a permanent influx of calium into the cell.
The model has been described here in CellML (the raw CellML description of the Marhl et al. 1997 model can be downloaded in various formats as described in ).
The complete original paper reference is cited below:
Modelling the interellations between calcium oscillations and ER membrane potential oscillations, Marko Marhl, Stefan Schuster, Milan Brumen, and Reinhart Heinrich, 1997, Biophysical Chemistry, 63, 221-239. PubMed ID: 12362939

Component free_protein_calcium_binding_sites
  d(Pr)/dtime = k_minus * CaPr - k_plus * Ca_cyt * Pr
  CaPr = Pr_tot - Pr
Component cytosolic_calcium
  d(Ca_cyt)/dtime = J_ch + J_leak + k_minus * CaPr - (J_pump + k_plus * Ca_cyt * Pr)
Component ER_calcium
  values: Ca_tot = 45 micromolar
  Ca_ER = (Ca_tot - (Ca_cyt + Pr_tot - Pr)) / rho
Component potential_difference
  values: C_tot = 5000 micromolar, A_tot = 3890 micromolar
  delta_psi = R * T / F * ln((-b - (b^2 - 4 * a * c)^0.5) / (2 * a))
  a = rho * (2 * Ca_cyt - (2 * Pr + A_tot))
  b = C_tot - A_tot + 2 * (Ca_cyt - Pr) * (1 + rho^2)
  c = rho * (2 * Ca_cyt - 2 * Pr + C_tot)
Component calcium_reversal_potential
  E_Ca = R * T / (2 * F) * ln(Ca_ER / Ca_cyt)
Component flux_through_the_channels
  values: S = 0.00616 cm2, g_Ca_max = 100 microS per cm2, K_Ca = 5 micromolar, Vcyt = 5.84e-11 litre
  J_ch = k_ch * (E_Ca - delta_psi)
  k_ch = g_Ca / (2 * F * Vcyt)
  g_Ca = g_Ca_max * S * (Ca_cyt / K_Ca)^2 / (1 + (Ca_cyt / K_Ca)^2)
Component calcium_pump
  values: k_pump = 76 first order rate constant
  J_pump = k_pump * Ca_cyt
Component leak_flux
  values: k_leak = 10 micromolar per volt second
  J_leak = k_leak * (E_Ca - delta_psi)
Component model_parameters
  values: Pr_tot = 600 micromolar, R = 8.3143 joule per kelvin mole, T = 310 kelvin, F = 96.4867 coulomb per millimole, rho = 0.01, k_plus = 0.1 second order rate constant, k_minus = 0.5 first order rate constant